Schematic diagram summarising the biological processes underlying the association of the 35‐gene expression signature with PTEN/AKT signalling pathways
A gene signature associated with PTEN activation defines good prognosis intermediate risk prostate cancer cases. Chee W Ong, et al. J Pathol Clin Res. 2018 Apr;4(2):103-113. PMC5903700, F6

Schematic diagram summarising the biological processes underlying the association of the 35‐gene expression signature with PTEN/AKT signalling pathways. Notably, PKR has been reported to be important for the tumour suppressive activity of PTEN, independent of the PI3K/AKT signalling pathway . We hypothesized that this could be modulated by several genes within our gene signature. TPT1 has been previously reported to modulate the expression of PKR . Apart from TPT1, actins and troponin‐associated factors from the 35‐gene expression signature (TPM2, ACTA2, and ACTG2) were also reported to induce the activation of PKR. The dotted lines in the diagram thus signify biological associations between genes within our signature and its possible association with PKR that warrant further investigation.

Automatic matches of the figure's words to Homo sapiens gene names (unchecked): PTEN, TPM2, MTOR, TPT1, ACTG2
